phenethyl isothiocyanate
organism not stated, Comparative Toxicogenomics Database, MeSH C058305

Phenethyl isothiocyanate results in decreased activity of protein:
- HDAC1 (PMID 32289289)

Interactions in context:
- phenethyl isothiocyanate promotes the reaction [[[NFE2L2 protein binds to MAF protein] which binds to HMOX1 promoter] which results in increased expression of HMOX1 mRNA] (PMID 15832810, 15832810)
